Yuksel-Vogel-Bauer syndrome
KEGG disease H02710
Category: Congenital malformation

Yuksel-Vogel-Bauer syndrome (YUVOB) is a multisystemic disorder caused by mutations in DLG5. Patients have a variety of phenotypes including cystic kidneys, nephrotic syndrome, hydrocephalus, limb abnormalities, congenital heart disease and craniofacial malformations. DLG5 is a member of the membrane-associated guanylate kinase family of proteins and participates in regulation of Hippo, sonic Hedgehog, and TGF beta signaling.

## Genes
  DLG5 (discs large MAGUK scaffold protein 5)

## Classification
  Human diseases in ICD-11 classification > 20 Developmental anomalies > Multiple developmental anomalies or syndromes > LD2F  Syndromes with multiple structural anomalies, without predominant body system involvement

## Cross-references
  ICD-11: LD2F.Y
  OMIM: 620703

## References
  Marquez J et al. DLG5 variants are associated with multiple congenital anomalies including ciliopathy phenotypes. J Med Genet 58:453-464 (2021) doi:10.1136/jmedgenet-2019-106805
  Yuksel Z et al. A homozygous frameshift variant in an alternatively spliced exon of DLG5 causes hydrocephalus and renal dysplasia. Clin Genet 95:631-633 (2019) doi:10.1111/cge.13513
